guanidinoacetyl-[polyketide synthase] (cpd48751) in ModelSEED biochemistry

formula C17H32N6O9PR2S, charge 1; SMILES *[NH2+][C@@H](COP(=O)([O-])OCC(C)(C)[C@@H](O)C(=O)NCCC(=O)NCCSC(=O)C[NH+]=C(N)N)C(*)=O

MetaCyc Guanidinoacetyl-PKS

Formed in:
- ATP + Glycocyamine + Polyketide-ACP-Proteins <=> PPi + AMP + guanidinoacetyl-[polyketide synthase] (rxn57431)
Consumed in:
- 8 NADPH + L-Glutamate + 10 H+ + 2 Malonyl-CoA + Aminomalonyl-PCP + guanidinoacetyl-[polyketide synthase] <=> 5 H2O + 8 NADP + 2 CoA + CO2 + 2-Oxoglutarate + ACP + Loaded-GdnH (rxn58051)
- NADPH + S-Adenosyl-L-methionine + H+ + Malonyl-CoA + guanidinoacetyl-[polyketide synthase] <=> H2O + NADP + CoA + CO2 + S-Adenosyl-homocysteine + (2E)-4-guanidino-2-methyl-but-2-enoyl-[CyrB PKS] (rxn58052)